Pathway figure: Adaptive mutations are predicted to increase flux through the arginine synthesis pathway
Paper: Mutations that improve efficiency of a weak-link enzyme are rare compared to adaptive mutations elsewhere in the genome. Andrew B Morgenthaler, et al. eLife. 2019;8:e53535. PMC6941894, F8
Text mining of the figure suggests these Homo sapiens genes: STX8

Caption: (A) The pathway bottleneck enzyme ProA* is shown in red. Steps in the arginine synthesis pathway that are affected by adaptive mutations (blue) are highlighted by bold arrows. (B) Trajectories for adaptive mutations observed during 470–1000 generations of evolution. Red text denotes a new mutation.
